MNXR201979: reaction in the MetaNetX namespace

Reaction: diphosphate + preechinulin = dimethylallyl diphosphate + cyclo(L-tryptophyl-L-alanyl)
Mass and charge balanced.

The same reaction in each source database:
- Rhea 73767: cyclo(L-tryptophyl-L-alanyl) + dimethylallyl diphosphate = preechinulin + diphosphate
